Text mining of the figure suggests these Homo sapiens genes: RHO, SCAR3, CLIP1, GFAP, CYFIP1, AN

Caption: Rho Family GTPase signaling pathway alterations in adenoid cystic carcinoma.
Paper: WHOLE-GENOME SEQUENCING OF SALIVARY GLAND ADENOID CYSTIC CARCINOMA. Eleni M Rettig, et al. Cancer Prev Res (Phila). ;9(4):265-274. PMC4818686, F4
Pathway figure: Rho Family GTPase signaling pathway alterations in adenoid cystic carcinoma
